Caption: Schematic representation of the repairing process of DSBs. (A) A pool of activated repair proteins binds to DSBs, forming lesion–enzyme complexes, which initiate damage repair. (B) Reactions in the DNA repair module with a fast binding-repair pathway and a slow one. D, DSB; C, DSBC; F, fixed DSB; RP, repair protein.
Paper: A plausible model for the digital response of p53 to DNA damage. Lan Ma, et al. Proc Natl Acad Sci U S A. 2005 Oct 4;102(40):14266-14271. PMC1242279, F2
Pathway figure: Schematic representation of the repairing process of DSBs
